# Maged1-Msx2-Ndn complex
Organism: Mus musculus
Source: CORUM 5.0

Subunits:
1. Maged1
2. Msx2
3. Ndn